microRNA: hsa-miR-30e-3p
Species: Homo sapiens
Database: DIANA-TarBase

Experimentally supported targets (272):
NOTCH2, PRRX1, GTF2A1, RCN1, LMNB1, UBN2, COL5A2, HIPK1, DOCK10, NIPSNAP3A, PRKDC, APOLD1, FGF5, GOLGB1, MAPKAPK2, TRAPPC11, NUCKS1, CCSAP, G3BP1, NUMA1, TCF25, USP48, AIMP1, CCL7, LSS,
MAP3K20, EIF4ENIF1, MFF, TMTC3, TOB1, RGS2, RNF213, SPRYD4, RB1, SKIC3, PSKH2, FNDC3A, FAM117B, ARRDC4, PRKAA1, PM20D2, EPAS1, PDGFC, DNAJB4, RSF1, DNAJC3, SH3GL1, SON, DDX17, FGF2,
PNLIPRP1, DHX15, PRDM2, CKAP4, YWHAE, ARMCX2, CHD9, LMAN1, PRPF40A, ISCU, CSTF2T, EIF1, RBM6, ZNF644, WDR76, GALNT2, ZNF518B, SYT16, LOX, RNF217, THBS1, TET2, HACD3, SOWAHC, KMT2C,
SLC26A6, AAK1, TMF1, NR1D2, TRUB1, ASH1L, SP3, WDR36, TGFBI, NGRN, CYP2R1, INSR, LYRM2, FOXK1, ZFTA, URB1, STK38L, NUCLEOLIN, SAMD9, ZNF460, MORF4L1, MAP4K4, DUSP1, ZSCAN23, IVNS1ABP,
SETD7, NFKB1, TNRC6A, BECN1, CXADR, GREM1, RAB11A, DRAM1, RBBP6, DSEL, FBXO22, MDM2, EIF2AK2, ZBTB38, CAP1, WAC, CBX5, HSPA4, AHR, TYMS, ZSCAN29, ANKRD49, CENPF, OTUD6B, TNFSF10,
SRSF4, PHC3, PDLIM5, CELF2, MNT, PABPC4, MOV10, STAU1, MBNL1, TSPAN5, JRK, AVL9, NAA50, AFF4, LCOR, DYRK3, TACC1, ATRX, ATF2, BAZ2A, IREB2, PRUNE2, DCUN1D3, RIF1, TGFBR1,
CCND2, SCRN3, IGBP1, BOD1L1, FARSB, VKORC1L1, IARS1, IKBKB, SESTD1, FST, RALGPS2, MAP1B, MTMR10, ITPRID2, DCK, BAZ1A, AHNAK, PIP4K2A, NPAT, LSG1, HECTD1, TIMM50, RIOK2, SACS, ANXA7,
CHCHD1, ZBED4, PHF3, PTGS2, TAOK1, ATL2, ZBTB41, DYRK2, WSB2, ATL3, POGZ, CPEB2, STC2, MKI67, STMN1, SEC24A, NME2, TMEM87A, ALS2, ANKRD13A, GLRX3, CDV3, ELF1, DNMT3A, EHF,
ADAT2, CHD1, CAV1, ATP6V1E1, NUP214, BRWD1, KHDRBS1, AKAP11, RAPGEF2, SMIM13, LPAR1, SELENOW, RANBP2, IL18R1, AK6, USP38, TLK2, TRIM2, PURB, TNPO2, ANP32B, CNTN1, XPO7, CDK4, CITED2,
HNRNPH3, GLS, SYNJ2, NCOA2, PLAG1, ERCC1, HACD2, BNC1, RABGAP1, C5orf22, MACC1, TMEM167A, GCN1, MCM4, NTN4, PTPRG, DLGAP5, KLHL20, TRIP12, ZNF281, SETX, TPM4, QSER1, KIF5B, TCTA,
PPP4R4, CLSTN1, POU2F2, TSC22D3, HERC4, RAB23, SGMS2, UBR5, SGK1, PMPCB, ANKLE2, SLX4IP, AHI1, ZNF714, ME2, KPNA2, NFKB2, PRXL2A, REV3L, SBNO1, ZNF451, GNAI3
